PKP3: pathway-derived functional interactions
Reactome functional interaction network. Organism: Homo sapiens.

- PKP3 is functionally linked, without direction, to [same complex, shared input] FLG, PERP.
- PKP3 is functionally linked, without direction, to [same complex] DSC1, DSC2, DSC3, DSG1, DSG2, DSG3, DSG4, DSP, JUP.